(E)-ferulate + UDP-alpha-D-glucuronate = (E)-ferulic acid beta-D-glucuronate ester + UDP
Rhea reaction RHEA:79955

Left side:
- (E)-ferulate [trans-ferulate]: CHEBI:29749; formula C10H9O4, charge -1; SMILES COc1cc(/C=C/C(=O)[O-])ccc1O
- UDP-alpha-D-glucuronate [UDP-α-D-glucuronate(3−)]: CHEBI:58052; formula C15H19N2O18P2, charge -3; SMILES O=C([O-])[C@H]1O[C@H](OP(=O)([O-])OP(=O)([O-])OC[C@H]2O[C@@H](n3ccc(=O)[nH]c3=O)[C@H](O)[C@@H]2O)[C@H](O)[C@@H](O)[C@@H]1O
Right side:
- (E)-ferulic acid beta-D-glucuronate ester [(E)-ferulic acid β-D-glucuronate ester]: CHEBI:231332; formula C16H17O10, charge -1; SMILES COc1cc(/C=C/C(=O)O[C@@H]2O[C@H](C(=O)[O-])[C@@H](O)[C@H](O)[C@H]2O)ccc1O
- UDP [UDP(3−)]: CHEBI:58223; formula C9H11N2O12P2, charge -3; SMILES O=c1ccn([C@@H]2O[C@H](COP(=O)([O-])OP(=O)([O-])[O-])[C@@H](O)[C@H]2O)c(=O)[nH]1
Reaction SMILES (left to right): COC1=C(O)C=CC(/C=C/C(=O)[O-])=C1.O=C1C=CN([C@@H]2O[C@H](COP(=O)([O-])OP(=O)([O-])O[C@H]3O[C@H](C(=O)[O-])[C@@H](O)[C@H](O)[C@H]3O)[C@@H](O)[C@H]2O)C(=O)N1>>COC1=C(O)C=CC(/C=C/C(=O)O[C@@H]2O[C@H](C(=O)[O-])[C@@H](O)[C@H](O)[C@H]2O)=C1.O=C1C=CN([C@@H]2O[C@H](COP(=O)([O-])OP(=O)([O-])[O-])[C@@H](O)[C@H]2O)C(=O)N1
Status: approved, chemically balanced.

Enzymes curated in Swiss-Prot (19 proteins, 4 organisms):
- Homo sapiens (Human): UGT1A9, UDP-glucuronosyltransferase 1A9 (O60656; physiological direction left-to-right; experimental; PMID:21422672); UGT2B7, UDP-glucuronosyltransferase 2B7 (P16662; physiological direction left-to-right; experimental; PMID:21422672); UGT1A6, UDP-glucuronosyltransferase 1A6 (P19224; physiological direction left-to-right; experimental; PMID:21422672); UGT1A1, UDP-glucuronosyltransferase 1A1 (P22309; physiological direction left-to-right; experimental; PMID:21422672); UGT1A3, UDP-glucuronosyltransferase 1A3 (P35503; physiological direction left-to-right; experimental; PMID:21422672); UGT1A7, UDP-glucuronosyltransferase 1A7 (Q9HAW7; physiological direction left-to-right; experimental; PMID:21422672); UGT1A10, UDP-glucuronosyltransferase 1A10 (Q9HAW8; physiological direction left-to-right; experimental; PMID:21422672); UGT1A8, UDP-glucuronosyltransferase 1A8 (Q9HAW9; physiological direction left-to-right; experimental; PMID:21422672)
- Mus musculus (Mouse): Ugt1a9, UDP-glucuronosyltransferase 1A9 (Q62452; physiological direction left-to-right; by similarity); Ugt1a1, UDP-glucuronosyltransferase 1A1 (Q63886; physiological direction left-to-right; by similarity); Ugt1a6, UDP-glucuronosyltransferase 1A6 (Q64435; physiological direction left-to-right; by similarity); Ugt1a7, UDP-glucuronosyltransferase 1A7 (Q6ZQM8; physiological direction left-to-right; by similarity)
- Oryctolagus cuniculus (Rabbit): UGT1, UDP-glucuronosyltransferase 1A6 (Q28611; physiological direction left-to-right; by similarity)
- Rattus norvegicus (Rat): Ugt1a6, UDP-glucuronosyltransferase 1A6 (P08430; physiological direction left-to-right; by similarity); Ugt2b7, UDP-glucuronosyltransferase 2B7 (Q62789; physiological direction left-to-right; by similarity); Ugt1a1, UDP-glucuronosyltransferase 1A1 (Q64550; physiological direction left-to-right; by similarity); Ugt1a7, UDP-glucuronosyltransferase 1A7 (Q64633; physiological direction left-to-right; by similarity); Ugt1a8, UDP-glucuronosyltransferase 1A8 (Q64634; physiological direction left-to-right; by similarity); Ugt1a3, UDP-glucuronosyltransferase 1A3 (Q64637; physiological direction left-to-right; by similarity)

Literature: PMID:21422672
